GNG3
Type: protein
Organism: Homo sapiens
Identifier: P63215
Protein name: Guanine nucleotide-binding protein G(I)/G(S)/G(O) subunit gamma-3

Targets:
GNG3 up-regulates PI3K (complex) by binding. PMID 16537363, PMID 17419683
GNG3 up-regulates PIK3CA by binding. PMID 16537363, PMID 17419683
GNG3 up-regulates PLCG1 by binding. PMID 23074268